L-lysine biosynthesis via DAP pathway in Burkholderia vietnamiensis (strain G4 / LMG 22486) (Burkholderia cepacia (strain R1808))

Class: Amino-acid biosynthesis

Sub-pathway: (S)-tetrahydrodipicolinate from L-aspartate
Step 4 of 4: 4-hydroxy-tetrahydrodipicolinate reductase, gene dapB (Bcep1808_0619), UniProt A4JBH8, EC 1.17.1.8
  (S)-2,3,4,5-tetrahydrodipicolinate + NAD(+) + H2O = (2S,4S)-4-hydroxy-2,3,4,5-tetrahydrodipicolinate + NADH + H(+) [RHEA:35323]
  (S)-2,3,4,5-tetrahydrodipicolinate + NADP(+) + H2O = (2S,4S)-4-hydroxy-2,3,4,5-tetrahydrodipicolinate + NADPH + H(+) [RHEA:35331]
  Location: Cytoplasm
  Evidence for the pathway: by sequence model

Sub-pathway: LL-2,6-diaminopimelate from (S)-tetrahydrodipicolinate (succinylase route)
Step 1 of 3: 2,3,4,5-tetrahydropyridine-2,6-dicarboxylate N-succinyltransferase, gene dapD (Bcep1808_1936), UniProt A4JF86, EC 2.3.1.117
  (S)-2,3,4,5-tetrahydrodipicolinate + succinyl-CoA + H2O = (S)-2-succinylamino-6-oxoheptanedioate + CoA [RHEA:17325]
  Location: Cytoplasm
  Evidence for the pathway: by sequence model
Step 3 of 3: Succinyl-diaminopimelate desuccinylase, gene dapE (Bcep1808_1938), UniProt A4JF88, EC 3.5.1.18
  N-succinyl-(2S,6S)-2,6-diaminopimelate + H2O = (2S,6S)-2,6-diaminopimelate + succinate [RHEA:22608]
  Cofactors: Zn(2+), Co(2+)
  Evidence for the pathway: by sequence model

Sub-pathway: DL-2,6-diaminopimelate from LL-2,6-diaminopimelate
Step 1 of 1: Diaminopimelate epimerase, gene dapF (Bcep1808_3168), UniProt A4JIQ6, EC 5.1.1.7
  (2S,6S)-2,6-diaminopimelate = meso-2,6-diaminopimelate [RHEA:15393]
  Location: Cytoplasm
  Evidence for the pathway: by sequence model
